Recognition of particulate and soluble Beta-glucans by dectin-1 and signal transduction in macrophages and DCs
PMC3762275

Text mining of the figure suggests these Homo sapiens genes: TLR2, TLR6, SYK, PC, IRAK4, MYD88, CARD9, NLRP3, IRAK1, TRAF6, IL16, SRC
